SYT11 (Homo sapiens): relations recorded in Comparative Toxicogenomics Database
Gene-to-gene relations here were derived automatically, often by joining two papers through a shared chemical. They need not mean that one gene acts on the other.

SYT11 has its expression controlled by NOG [PMID 27188386]; TGFB1 [PMID 30165855].
SYT11 is affected by 17beta-estradiol [PMID 30165855]; 2-methylcholine [PMID 21179406]; Lactic Acid [PMID 30851411]; Licochalcone B [PMID 33647349]; N(alpha)-methyl-L-tryptophan [PMID 31054353]; S-(1,2-dichlorovinyl)-L-cysteine [PMID 33725128]; all-trans-retinoic acid [PMID 21934132]; aristolochic acid A [PMID 33212167]; benzo[a]pyrene [PMID 22228805, 22316170, 27901495]; benzoates [PMID 29472718]; bis(2-ethylhexyl) phthalate [PMID 31163220]; bisphenol A [PMID 29275510, 33670352, 34947998, 37581432]; cadmium atom [PMID 23369406]; cocaine [PMID 16076954, 18000554]; dorsomorphin [PMID 27188386]; entinostat [PMID 26272509, 27188386]; iron dichloride [PMID 35984750]; levonorgestrel [PMID 19074003]; methylmercury chloride [PMID 23179753, 28001369]; nickel atom [PMID 25583101]; panobinostat [PMID 26272509, 27188386]; phenylmercury acetate [PMID 27188386]; propanal [PMID 26079696]; silicon dioxide [PMID 25895662]; sodium arsenite [PMID 34032870].
SYT11 is affected by sunitinib [PMID 31533062]; temozolomide [PMID 31758290]; testosterone undecanoate [PMID 19074003]; thapsigargin [PMID 29453283]; trichostatin A [PMID 24935251, 26272509, 27188386, 28542535]; triclosan [PMID 30510588]; urethane [PMID 28818685]; valproic acid [PMID 23179753, 24383497, 24935251, 26272509, 27188386, 28001369 and 1 more].